A KEGG ortholog group

Pathways:
ECM-receptor interaction (map04512)
Platelet activation (map04611)
Hematopoietic cell lineage (map04640)

Diseases:
Bernard-Soulier syndrome (H00224)
Macrothrombocytopenia (H01740)

Functional classification:
KEGG Orthology (KO) > Brite Hierarchies > Protein families: signaling and cellular processes > CD molecules
CD molecules > Proteins

Name of this ortholog: platelet glycoprotein Ib beta chain
KEGG ortholog K06262
Symbol: GP1BB, CD42c

Genes in model organisms:
Homo sapiens (human): GP1BB
Mus musculus (house mouse): Gp1bb
Rattus norvegicus (rat): Gp1bb
Danio rerio (zebrafish): gp1bb

References:
Lopez JA et al. The alpha and beta chains of human platelet glycoprotein Ib are both transmembrane proteins containing a leucine-rich amino acid sequence. Proc Natl Acad Sci U S A 85:2135-9 (1988) PMID:3353370
Ozaki Y et al. Platelet GPIb-IX-V-dependent signaling. J Thromb Haemost 3:1745-51 (2005) doi:10.1111/j.1538-7836.2005.01379.x
